EGLN1: innate immunity interactions
Curated in InnateDB. Organism: Homo sapiens.

- ARNT interacts with EGLN1 (physical association). anti tag coimmunoprecipitation, epithelial cell, embryonic kidney cell line, PMID 24145445
- EGLN2 interacts with EGLN1 (physical association). anti tag coimmunoprecipitation, epithelial cell, embryonic kidney cell line, PMID 24145445
- EGLN3 interacts with EGLN1 (physical association). affinity chromatography technology, PMID 16958618; anti tag coimmunoprecipitation, epithelial cell, embryonic kidney cell line, PMID 24145445
- EPAS1 interacts with EGLN1 (physical association). pull down, PMID 17353276; affinity chromatography technology, PMID 23275444; gal4 vp16 complementation, PMID 17353276
- FKBP8 interacts with EGLN1 (physical association). pull down, PMID 17353276; anti tag coimmunoprecipitation, kidney cell line, PMID 17353276; anti tag coimmunoprecipitation, epithelial cell, embryonic kidney cell line, PMID 24145445; two hybrid, PMID 17353276; gal4 vp16 complementation, PMID 17353276
- HIF1A interacts with EGLN1 (physical association). anti bait coimmunoprecipitation, PMID 16511565; anti tag coimmunoprecipitation, PMID 16511565; pull down, PMID 17353276; anti tag coimmunoprecipitation, epithelial cell, embryonic kidney cell line, PMID 24145445
- HIF1AN interacts with EGLN1 (physical association). anti tag coimmunoprecipitation, epithelial cell, embryonic kidney cell line, PMID 24145445